N-Amidino-L-valine
KEGG compound C22989

Properties:
  Formula: C6H13N3O2
  Exact mass: 159.1008
  Mol weight: 159.19

Reactions:
  L-Arginine + L-Valine <=> N-Amidino-L-valine + L-Ornithine (R13429, EC 2.1.4.4)

Cross-references:
  PubChem: 505028095
